TUBB6 mutation
KEGG variant 84617v1, Homo sapiens
Type: Loss of function
Gene: TUBB6  tubulin beta-6 chain isoform 1

Variations
* mutations; OmimVar: 615103

Networks
* Regulation of kinetochore-microtubule interactions (nt06515)
* Cytoskeleton in neurons (nt06541)

Diseases
* Congenital facial palsy with ptosis and velopharyngeal dysfunction (H02594)

References
* Fazeli W et al. A TUBB6 mutation is associated with autosomal dominant non-progressive congenital facial palsy, bilateral ptosis and velopharyngeal dysfunction. Hum Mol Genet 26:4055-4066 (2017) PMID:29016863
